Relations of Homo sapiens TP53TG1 in Comparative Toxicogenomics Database, through Pathway Commons
Gene-to-gene relations here were derived automatically, often by joining two papers through a shared chemical. They need not mean that one gene acts on the other.

TP53TG1 has its expression controlled by NOG [PMID 27188386].
TP53TG1 is affected by (-)-demecolcine [PMID 23649840]; 17beta-estradiol [PMID 23019147, 31614463]; 17beta-hydroxy-5alpha-androstan-3-one [PMID 29581250]; L-ascorbic acid [PMID 17639512]; Lactic Acid [PMID 30851411]; aflatoxin B1 [PMID 21641981, 22100608, 27153756]; all-trans-retinoic acid [PMID 16249480]; aristolochic acid A [PMID 33212167]; atrazine [PMID 22378314]; benzo[a]pyrene [PMID 22316170]; benzo[a]pyrene diol epoxide I [PMID 19150397, 20382639]; bisphenol A [PMID 25047013, 30903817]; cadmium dichloride [PMID 25596134]; camptothecin [PMID 17374387]; chloroacetaldehyde [PMID 25596134]; cidofovir anhydrous [PMID 25596134]; cisplatin [PMID 21532991, 25596134, 27392435]; clodronic acid [PMID 25596134]; cobalt dichloride [PMID 19376846]; copper(II) sulfate [PMID 19549813]; cyclosporin A [PMID 25596134]; daunorubicin [PMID 17374387]; dioxygen [PMID 25596134]; dorsomorphin [PMID 27188386]; ethyl methanesulfonate [PMID 23649840].
TP53TG1 is affected by etoposide [PMID 17374387]; exemestane [PMID 17254854]; formaldehyde [PMID 23649840]; gold molecular entity [PMID 34973136]; hydrogen peroxide [PMID 20044591]; ifosfamide [PMID 25596134]; menadione [PMID 20044591]; methyl methanesulfonate [PMID 23649840]; paracetamol [PMID 22230336]; phenobarbital [PMID 19159669]; phenylmercury acetate [PMID 26272509, 27188386]; quercetin [PMID 17639512]; silicon dioxide [PMID 25895662]; trichostatin A [PMID 26272509, 27188386]; valproic acid [PMID 25979313, 29154799].